Type: protein
Organism: Homo sapiens

Curated causal relations that act on it:
1. PCDHA10 (Protocadherin alpha-10) up-regulates the activity of [this protein] by binding.
  Evidence (PMID 16697637; Homo sapiens, central nervous system): The clustered protocadherins comprise the largest subfamily of the cadherin superfamily and are predominantly expressed in the nervous system. Pcdh-alpha proteins interact with beta1-integrin to promote cell adhesion. They also form oligomers with Pcdh-gamma proteins at the same membrane sites.
2. PCDHA2 (Protocadherin alpha-2) up-regulates the activity of [this protein] by binding.
  Evidence (PMID 16697637; Homo sapiens, central nervous system): The clustered protocadherins comprise the largest subfamily of the cadherin superfamily and are predominantly expressed in the nervous system. Pcdh-alpha proteins interact with beta1-integrin to promote cell adhesion. They also form oligomers with Pcdh-gamma proteins at the same membrane sites.

Regulated entity: PCDHGA9
Identifier: Q9Y5G4
Protein name: Protocadherin gamma-A9